# Deoxyguanosine
Organism: Mus musculus

Receptors in cell-cell communication lists:
- Slc29a2 (Equilibrative nucleoside transporter 2): listed by MEBOCOST; metabolite transporter